cyclohexyl carbamic acid 3'-carbamoylbiphenyl-3-yl ester
Saimiri sciureus, Comparative Toxicogenomics Database, MeSH C500528

Cyclohexyl carbamic acid 3'-carbamoylbiphenyl-3-yl ester results in decreased activity of protein:
- FAAH (PMID 26803499)

Interactions in context:
- [cyclohexyl carbamic acid 3'-carbamoylbiphenyl-3-yl ester results in decreased activity of FAAH protein] which results in decreased degradation of anandamide (PMID 26803499)

Effects on cell and tissue processes:
- cyclohexyl carbamic acid 3'-carbamoylbiphenyl-3-yl ester promotes the reaction [N-(4-hydroxyphenyl)arachidonylamide results in increased chemosensory behavior] (PMID 26803499)
- [cyclohexyl carbamic acid 3'-carbamoylbiphenyl-3-yl ester co-treated with anandamide] affects psychomotor behavior (PMID 26826191)
- [cyclohexyl carbamic acid 3'-carbamoylbiphenyl-3-yl ester co-treated with anandamide] results in decreased short-term memory (PMID 26826191)
